Glycogen biosynthesis in Clostridium acetobutylicum (strain ATCC 824 / DSM 792 / JCM 1419 / IAM 19013 / LMG 5710 / NBRC 13948 / NRRL B-527 / VKM B-1787 / 2291 / W)

Class: Glycan biosynthesis

Member: Glycogen synthase, gene glgA (CA_C2239), UniProt Q97GX6, EC 2.4.1.21
  [(1->4)-alpha-D-glucosyl](n) + ADP-alpha-D-glucose = [(1->4)-alpha-D-glucosyl](n+1) + ADP + H(+) [RHEA:18189]
  Function: Synthesizes alpha-1,4-glucan chains using ADP-glucose.
  Evidence for the pathway: by sequence model
Member: Glucose-1-phosphate adenylyltransferase, gene glgC (CA_C2237), UniProt Q97GX8, EC 2.7.7.27
  alpha-D-glucose 1-phosphate + ATP + H(+) = ADP-alpha-D-glucose + diphosphate [RHEA:12120]
  Evidence for the pathway: by sequence model
